Candidate Homo sapiens genes, from OCR of the figure and alias matching: RASA1

Caption: Working model showing the proposed metabolic functions encoded by the ORFs of the approximately 30 kb chromosomal gene cluster (TM0055–TM0077) for the breakdown and utilization of acetylated glucuronoxylan by T. maritima. The ORFs which are proposed to encode for the individual steps of the pathway are indicated next to the arrows. The proposed functional assignments of the ORFs are as follows (the relative orientation of the ORFs is indicated with ‘+’ and ‘−’ symbols): TM0055(+), α‐glucuronidase (aguA); TM0056(+), ABC‐transporter periplasmic binding protein; TM0057(+), ABC‐transporter ATP‐binding protein; TM0058(+), ABC‐transporter ATP‐binding protein; TM0059(+), ABC‐transporter permease protein; TM0060(+), ABC‐transporter permease protein; TM0061(−), endo‐1,4‐β‐xylanase [xynA, toga‐associated and partially released to the extracellular medium (; )]; TM0062(−), hypothetical protein; TM0063(+), hypothetical protein; TM0064(+), glucuronate isomerase; TM0065(−), transcriptional regulator, IclR family; TM0066(−), 2‐dehydro‐3‐deoxyphosphogluconate aldolase/4‐hydroxy‐2‐oxoglutarate aldolase; TM0067(−), 2‐keto‐3‐deoxygluconate kinase; TM0068(−), d‐mannonate oxidoreductase; TM0069(−), mannonate dehydratase; TM0070(+), endo‐1,4‐β‐xylanase [xynB, XynB is thought to be present in the periplasm and also occurs extracellularly (; )]; TM0071(−), ABC‐transporter periplasmic binding protein; TM0072(−), ABC‐transporter permease protein; TM0073(−), ABC‐transporter permease protein; TM0074(−), ABC‐transporter ATP‐binding protein; TM0075(−), ABC‐transporter ATP‐binding protein; TM0076(−), β‐xylosidase (bxlA); TM0077(−), acetyl xylan esterase (axeA). It is stressed that the proposed intracellular localization of AxeA has not been proven experimentally.
Paper: Hyperthermostable acetyl xylan esterase. Katharina Drzewiecki, et al. Microb Biotechnol. 2010 Jan;3(1):84-92. PMC3815950, F6
Pathway figure: Working model showing the proposed metabolic functions encoded by the ORFs of the approximately 30 kb chromosomal gene cluster (TM0055–TM0077) for the breakdown and utilization of acetylated glucuronoxylan by T
